Relations between molecules in a Homo sapiens pathway from NCI Pathway Interaction Database (part 3 of 3).
These relations were computed from reaction records, so a cited paper may support only one of the underlying steps.

Each of PLCB1, PLCB2, PLCB3 changes the state of ARFGAP1 [PMID 1319997, 1708307, 2558572, 3144974, 8125934, 8316840 and 21 more]; CALM1, CALM2, CALM3 [PMID 1319997, 1708307, 2558572, 3144974, 8125934, 8316840 and 23 more]; CHN2 [PMID 1319997, 1708307, 2558572, 3144974, 8125934, 8316840 and 21 more]; HRAS [PMID 1319997, 1379346, 1708307, 2558572, 3144974, 7637786 and 51 more]; KRAS [PMID 1319997, 1708307, 2558572, 3144974, 8125934, 8316840 and 23 more]; NFATC2 [PMID 1319997, 1708307, 2558572, 3144974, 8125934, 8316840 and 21 more]; NRAS [PMID 1319997, 1379346, 1708307, 2558572, 3144974, 8125934 and 31 more]; PRKCA [PMID 1319997, 1333955, 1374290, 1376928, 1599430, 1644792 and 68 more]; PRKCB [PMID 1319997, 1333955, 1374290, 1376928, 1599430, 1644792 and 60 more]; PRKCD [PMID 1319997, 1333955, 1374290, 1376928, 1599430, 1644792 and 69 more]; PRKCE [PMID 1319997, 1333955, 1374290, 1376928, 1599430, 1644792 and 60 more]; PRKCG [PMID 1319997, 1333955, 1374290, 1376928, 1599430, 1644792 and 51 more]; PRKCH [PMID 1319997, 1333955, 1374290, 1376928, 1599430, 1644792 and 48 more]; PRKCQ [PMID 1319997, 1333955, 1374290, 1376928, 1599430, 1644792 and 62 more]; PRRT2 [PMID 1319997, 1708307, 2558572, 3144974, 8125934, 8316840 and 22 more]; RASGRP1 [PMID 1319997, 1333955, 1374290, 1376928, 1599430, 1644792 and 63 more]; RASGRP2 [PMID 1319997, 1333955, 1374290, 1376928, 1599430, 1644792 and 57 more]; RRAS [PMID 1319997, 1708307, 2558572, 3144974, 8125934, 8316840 and 29 more]; TRPC3 [PMID 1319997, 1333955, 1374290, 1376928, 1599430, 1644792 and 58 more].
PLCG1 changes the state of ARFGAP1 [PMID 1319997, 1708307, 2558572, 3144974, 8125934, 8316840 and 23 more]; CALM1, CALM2, CALM3 [PMID 1319997, 1708307, 2558572, 3144974, 8125934, 8316840 and 25 more]; CHN2 [PMID 1319997, 1708307, 2558572, 3144974, 8125934, 8316840 and 23 more]; HRAS [PMID 1319997, 1379346, 1708307, 2558572, 3144974, 7637786 and 53 more]; KRAS [PMID 1319997, 1708307, 2558572, 3144974, 8125934, 8316840 and 25 more]; NFATC2 [PMID 1319997, 1708307, 2558572, 3144974, 8125934, 8316840 and 23 more]; NRAS [PMID 1319997, 1379346, 1708307, 2558572, 3144974, 8125934 and 33 more]; PRKCA [PMID 1319997, 1333955, 1644792, 1708307, 2550068, 2558572 and 62 more]; PRKCB [PMID 1319997, 1333955, 1644792, 1708307, 2550068, 2558572 and 54 more]; PRKCD [PMID 1319997, 1333955, 1644792, 1708307, 2550068, 2558572 and 63 more]; PRKCE [PMID 1319997, 1333955, 1644792, 1708307, 2550068, 2558572 and 54 more]; PRKCG [PMID 1319997, 1333955, 1644792, 1708307, 2550068, 2558572 and 45 more]; PRKCH [PMID 1319997, 1333955, 1644792, 1708307, 2550068, 2558572 and 42 more]; PRKCQ [PMID 1319997, 1333955, 1644792, 1708307, 2550068, 2558572 and 56 more]; PRRT2 [PMID 1319997, 1708307, 2558572, 3144974, 8125934, 8316840 and 24 more]; RASGRP1 [PMID 1319997, 1333955, 1644792, 1708307, 2550068, 2558572 and 57 more]; RASGRP2 [PMID 1319997, 1333955, 1644792, 1708307, 2550068, 2558572 and 51 more]; RRAS [PMID 1319997, 1708307, 2558572, 3144974, 8125934, 8316840 and 31 more]; TRPC3 [PMID 1319997, 1333955, 1644792, 1708307, 2550068, 2558572 and 52 more].
PLCG2 changes the state of ARFGAP1 [PMID 1319997, 1708307, 2558572, 3144974, 8125934, 8316840 and 21 more]; CALM1, CALM2, CALM3 [PMID 1319997, 1708307, 2558572, 3144974, 8125934, 8316840 and 23 more]; CHN2 [PMID 1319997, 1708307, 2558572, 3144974, 8125934, 8316840 and 21 more]; HRAS [PMID 1319997, 1379346, 1708307, 2558572, 3144974, 7637786 and 51 more]; KRAS [PMID 1319997, 1708307, 2558572, 3144974, 8125934, 8316840 and 23 more]; NFATC2 [PMID 1319997, 1708307, 2558572, 3144974, 8125934, 8316840 and 21 more]; NRAS [PMID 1319997, 1379346, 1708307, 2558572, 3144974, 8125934 and 31 more]; PRKCA [PMID 1319997, 1333955, 1334462, 1374290, 1376928, 1599430 and 71 more]; PRKCB [PMID 1319997, 1333955, 1334462, 1374290, 1376928, 1599430 and 63 more]; PRKCD [PMID 1319997, 1333955, 1334462, 1374290, 1376928, 1599430 and 72 more]; PRKCE [PMID 1319997, 1333955, 1334462, 1374290, 1376928, 1599430 and 63 more]; PRKCG [PMID 1319997, 1333955, 1374290, 1376928, 1599430, 1644792 and 51 more]; PRKCH [PMID 1319997, 1333955, 1374290, 1376928, 1599430, 1644792 and 48 more]; PRKCQ [PMID 1319997, 1333955, 1334462, 1374290, 1376928, 1599430 and 65 more]; PRRT2 [PMID 1319997, 1708307, 2558572, 3144974, 8125934, 8316840 and 22 more]; RASGRP1 [PMID 1319997, 1333955, 1334462, 1374290, 1376928, 1599430 and 66 more]; RASGRP2 [PMID 1319997, 1333955, 1334462, 1374290, 1376928, 1599430 and 60 more]; RRAS [PMID 1319997, 1708307, 2558572, 3144974, 8125934, 8316840 and 29 more]; TRPC3 [PMID 1319997, 1333955, 1334462, 1374290, 1376928, 1599430 and 61 more].
PTEN changes the state of ABI1 [PMID 1652056, 7982920, 8052307, 9029085, 9307042, 9593664 and 38 more]; ABI2, WASF1 [PMID 1652056, 7982920, 8052307, 9029085, 9307042, 9593664 and 25 more]; ADAP1 [PMID 1652056, 7982920, 8052307, 9029085, 9307042, 9593664 and 24 more]; AKT1 [PMID 1652056, 7637810, 7982920, 8052307, 8524413, 8617294 and 80 more]; AKT2, AKT3 [PMID 1652056, 7982920, 8052307, 9029085, 9307042, 9512493 and 24 more]; APC, ARHGEF4 [PMID 1652056, 7982920, 8052307, 9029085, 9307042, 9593664 and 24 more]; ARAP3 [PMID 1652056, 7982920, 8052307, 9029085, 9307042, 9593664 and 24 more]; ARF6 [PMID 1652056, 7982920, 8052307, 9029085, 9307042, 9593664 and 27 more]; BRK1, CYFIP2, NCKAP1 [PMID 1652056, 7982920, 8052307, 9029085, 9307042, 9593664 and 35 more]; BTK, ITK [PMID 1652056, 7982920, 8052307, 9029085, 9307042, 9326591 and 24 more]; CYTH1 [PMID 1652056, 7982920, 8052307, 9029085, 9072969, 9307042 and 25 more]; CYTH2 [PMID 1652056, 7982920, 8052307, 9029085, 9072969, 9307042 and 27 more]; CYTH3 [PMID 1652056, 7982920, 8052307, 9029085, 9072969, 9307042 and 28 more]; DOK1 [PMID 1652056, 7982920, 8052307, 9029085, 9307042, 9593664 and 25 more]; EPS8, SOS1 [PMID 1652056, 7982920, 8052307, 9029085, 9307042, 9593664 and 29 more]; GAB1 [PMID 1652056, 7982920, 8052307, 9029085, 9307042, 9593664 and 28 more]; GSN [PMID 1652056, 7982920, 8052307, 8744948, 9029085, 9307042 and 24 more]; HRAS [PMID 1549362, 1652056, 2116237, 2121370, 2833817, 7637787 and 55 more]; MTOR [PMID 1652056, 7982920, 8052307, 9029085, 9307042, 9593664 and 28 more]; PDPK1 [PMID 1652056, 7982920, 8052307, 8681945, 9029085, 9307042 and 31 more]; PIK3CA [PMID 1652056, 7982920, 8052307, 9029085, 9307042, 9593664 and 23 more]; RAC1 [PMID 1652056, 7627555, 7982920, 8052307, 9029085, 9307042 and 67 more]; SGK1 [PMID 1652056, 7982920, 8052307, 9029085, 9307042, 9593664 and 25 more]; VAV2 [PMID 1652056, 7982920, 8052307, 8681945, 9029085, 9307042 and 29 more]; WASF2 [PMID 1652056, 7982920, 8052307, 9029085, 9307042, 9593664 and 34 more].
PTK2 changes the state of RAC1 [PMID 7479768, 7627555, 7721814, 7753201, 8643598, 8810315 and 157 more].
RAC1 changes the state of RHOA [PMID 1374684, 1381348, 2466336, 2833705, 7543144, 7624799 and 135 more].
SOS1 changes the state of ABI1, BRK1, CYFIP2, NCKAP1, WASF2 [PMID 1374684, 1381348, 1652056, 2466336, 2833705, 7543144 and 159 more]; ABI2, WASF1 [PMID 1374684, 1381348, 1652056, 2466336, 2833705, 7543144 and 151 more]; ADAP1 [PMID 1652056, 7982920, 8052307, 9029085, 9307042, 9593664 and 24 more]; AKT1 [PMID 1374684, 1381348, 1652056, 2466336, 2833705, 7543144 and 193 more]; AKT2 [PMID 1374684, 1381348, 1652056, 2466336, 2833705, 7543144 and 149 more]; AKT3 [PMID 1374684, 1381348, 1652056, 2466336, 2833705, 7543144 and 144 more]; APC, ARHGEF4 [PMID 1652056, 7982920, 8052307, 9029085, 9307042, 9593664 and 24 more]; ARAP3 [PMID 1652056, 7982920, 8052307, 9029085, 9307042, 9593664 and 24 more]; ARF6 [PMID 1652056, 7982920, 8052307, 9029085, 9307042, 9593664 and 27 more]; BTK [PMID 1374684, 1381348, 1652056, 2466336, 2833705, 7518558 and 152 more]; CYTH1 [PMID 1652056, 7982920, 8052307, 9029085, 9072969, 9307042 and 25 more]; CYTH2 [PMID 1652056, 7982920, 8052307, 9029085, 9072969, 9307042 and 27 more]; CYTH3 [PMID 1652056, 7982920, 8052307, 9029085, 9072969, 9307042 and 28 more]; DOK1 [PMID 1652056, 7982920, 8052307, 9029085, 9307042, 9593664 and 26 more]; GAB1 [PMID 1374684, 1381348, 1652056, 2466336, 2833705, 7543144 and 147 more]; GSN [PMID 1652056, 7982920, 8052307, 8744948, 9029085, 9307042 and 24 more]; HRAS [PMID 1371879, 1377053, 1379346, 1460037, 1532814, 1549362 and 261 more]; ITK [PMID 1652056, 7518558, 7982920, 8052307, 8629002, 8630736 and 29 more]; MTOR [PMID 1614535, 1652056, 7982920, 8052307, 9029085, 9307042 and 30 more]; PDPK1 [PMID 1374684, 1381348, 1652056, 2466336, 2833705, 7543144 and 146 more]; PIK3CA [PMID 1375946, 1381348, 1652056, 1718989, 7499247, 7513258 and 55 more]; RAC1 [PMID 1374684, 1381348, 1652056, 2466336, 2833705, 7479768 and 369 more]; SGK1 [PMID 1652056, 7982920, 8052307, 9029085, 9307042, 9593664 and 25 more]; VAV2 [PMID 1374684, 1381348, 1652056, 2466336, 2833705, 7543144 and 145 more].
SRC changes the state of ABI1 [PMID 1374684, 1381348, 1652056, 2466336, 2833705, 7543144 and 163 more]; ABI2 [PMID 1374684, 1381348, 1652056, 2466336, 2833705, 7543144 and 151 more]; ADAP1 [PMID 1652056, 7982920, 8052307, 9029085, 9307042, 9593664 and 24 more]; AKT1 [PMID 1374684, 1381348, 1652056, 2466336, 2833705, 7543144 and 192 more]; AKT2 [PMID 1374684, 1381348, 1652056, 2466336, 2833705, 7543144 and 152 more]; AKT3 [PMID 1374684, 1381348, 1652056, 2466336, 2833705, 7543144 and 147 more]; APC [PMID 1652056, 7982920, 8052307, 9029085, 9307042, 9593664 and 24 more]; ARAP3 [PMID 1652056, 7982920, 8052307, 9029085, 9307042, 9593664 and 24 more]; ARF6 [PMID 1652056, 7982920, 8052307, 9029085, 9307042, 9417041 and 39 more]; ARFGAP1 [PMID 1708307, 8125934, 8316840, 8903320, 9115251, 9388229 and 14 more]; ARHGEF4 [PMID 1652056, 7982920, 8052307, 9029085, 9307042, 9593664 and 25 more]; BRK1, CYFIP2, NCKAP1, WASF2 [PMID 1374684, 1381348, 1652056, 2466336, 2833705, 7543144 and 159 more]; BTK [PMID 1374684, 1381348, 1652056, 2466336, 2833705, 7543144 and 159 more]; CALM1, CALM2, CALM3 [PMID 1708307, 8125934, 8316840, 8639568, 8903320, 9115251 and 21 more]; CHN2 [PMID 1708307, 8125934, 8316840, 8903320, 9115251, 9398617 and 15 more]; CYTH1 [PMID 1652056, 7982920, 8052307, 9029085, 9072969, 9307042 and 25 more]; CYTH2 [PMID 1652056, 7982920, 8052307, 9029085, 9072969, 9307042 and 27 more]; CYTH3 [PMID 1652056, 7982920, 8052307, 9029085, 9072969, 9307042 and 28 more]; DAPP1 [PMID 1374684, 1381348, 2466336, 2833705, 7543144, 7624799 and 136 more]; DOK1 [PMID 1652056, 7982920, 8052307, 9029085, 9307042, 9593664 and 47 more]; EPS8 [PMID 1652056, 7982920, 8052307, 9029085, 9307042, 9593664 and 52 more]; GAB1 [PMID 1374684, 1381348, 1652056, 2466336, 2833705, 7543144 and 202 more]; GSN [PMID 1652056, 7982920, 8052307, 8744948, 9029085, 9307042 and 27 more]; HRAS [PMID 1379346, 1549362, 1604323, 1652056, 1708307, 2116237 and 169 more]; ITK [PMID 1374684, 1381348, 1652056, 2466336, 2833705, 7543144 and 147 more]; KRAS [PMID 1604323, 1708307, 7542586, 7898932, 8125934, 8223433 and 82 more]; MTOR [PMID 1652056, 7982920, 8052307, 9029085, 9307042, 9593664 and 27 more]; NFATC2 [PMID 1708307, 8125934, 8316840, 8903320, 9115251, 9398617 and 14 more]; NRAS [PMID 1379346, 1604323, 1708307, 7542586, 7898932, 8125934 and 87 more]; PDPK1 [PMID 1374684, 1381348, 1652056, 2466336, 2833705, 7543144 and 154 more].
SRC changes the state of PIK3CA [PMID 1652056, 7982920, 8052307, 9029085, 9307042, 9593664 and 35 more]; PRKCA [PMID 1334462, 1708307, 2196173, 8125934, 8316840, 8319594 and 26 more]; PRKCB [PMID 1334462, 1708307, 2196173, 8125934, 8316840, 8319594 and 20 more]; PRKCD [PMID 1334462, 1708307, 2196173, 7499357, 7935392, 8125934 and 103 more]; PRKCE [PMID 1334462, 1708307, 2196173, 7737351, 8125934, 8316840 and 25 more]; PRKCG [PMID 1708307, 8125934, 8316840, 8319594, 8903320, 9115251 and 16 more]; PRKCH [PMID 1708307, 8125934, 8316840, 8319594, 8903320, 9115251 and 14 more]; PRKCQ [PMID 1334462, 1708307, 2196173, 3919143, 8125934, 8316840 and 27 more]; PRRT2 [PMID 1708307, 8125934, 8316840, 8903320, 9115251, 9398617 and 15 more]; RAC1 [PMID 1374684, 1381348, 1652056, 2466336, 2833705, 7479768 and 323 more]; RASGRP1 [PMID 1334462, 1708307, 2196173, 8125934, 8316840, 8903320 and 21 more]; RASGRP2 [PMID 1334462, 1708307, 2196173, 8125934, 8316840, 8903320 and 21 more]; RRAS [PMID 1708307, 7997267, 8125934, 8316840, 8903320, 9032297 and 29 more]; SGK1 [PMID 1652056, 7982920, 8052307, 9029085, 9307042, 9593664 and 25 more]; SOS1 [PMID 1374684, 1381348, 1652056, 2466336, 2833705, 7543144 and 167 more]; TRPC3 [PMID 1334462, 1708307, 2196173, 8125934, 8316840, 8903320 and 19 more]; VAV2 [PMID 1374684, 1381348, 1652056, 2466336, 2833705, 7543144 and 164 more]; WASF1 [PMID 1374684, 1381348, 1652056, 2466336, 2833705, 7543144 and 152 more].
SYK changes the state of ARFGAP1 [PMID 1319997, 1708307, 2558572, 3144974, 8125934, 8316840 and 21 more]; CALM1, CALM2, CALM3 [PMID 1319997, 1708307, 2558572, 3144974, 8125934, 8316840 and 23 more]; CHN2 [PMID 1319997, 1708307, 2558572, 3144974, 8125934, 8316840 and 21 more]; HRAS [PMID 1319997, 1379346, 1708307, 2558572, 3144974, 7637786 and 51 more]; KRAS [PMID 1319997, 1708307, 2558572, 3144974, 8125934, 8316840 and 27 more]; NFATC2 [PMID 1319997, 1708307, 2558572, 3144974, 8125934, 8316840 and 21 more]; NRAS [PMID 1319997, 1379346, 1708307, 2558572, 3144974, 8125934 and 31 more]; PRKCA [PMID 1319997, 1374290, 1376928, 1599430, 1705565, 1708307 and 48 more]; PRKCB [PMID 1319997, 1374290, 1376928, 1599430, 1705565, 1708307 and 39 more]; PRKCD [PMID 1319997, 1374290, 1376928, 1599430, 1705565, 1708307 and 38 more]; PRKCE [PMID 1319997, 1374290, 1376928, 1599430, 1705565, 1708307 and 38 more]; PRKCG [PMID 1319997, 1374290, 1376928, 1599430, 1705565, 1708307 and 35 more]; PRKCH [PMID 1319997, 1374290, 1376928, 1599430, 1705565, 1708307 and 32 more]; PRKCQ [PMID 1319997, 1374290, 1376928, 1599430, 1705565, 1708307 and 38 more]; PRRT2 [PMID 1319997, 1708307, 2558572, 3144974, 8125934, 8316840 and 22 more]; RASGRP1 [PMID 1319997, 1374290, 1376928, 1599430, 1705565, 1708307 and 40 more]; RASGRP2 [PMID 1319997, 1374290, 1376928, 1599430, 1705565, 1708307 and 34 more]; RRAS [PMID 1319997, 1708307, 2558572, 3144974, 8125934, 8316840 and 29 more]; TRPC3 [PMID 1319997, 1374290, 1376928, 1599430, 1705565, 1708307 and 36 more].
VAV1 changes the state of ABI1 [PMID 1372019, 1374684, 1381348, 1652056, 2466336, 2833705 and 168 more]; ABI2, WASF1 [PMID 1372019, 1374684, 1381348, 1652056, 2466336, 2833705 and 156 more]; ADAP1 [PMID 1652056, 7982920, 8052307, 9029085, 9307042, 9593664 and 24 more]; AKT1 [PMID 1372019, 1374684, 1381348, 1652056, 2466336, 2833705 and 188 more]; AKT2 [PMID 1372019, 1374684, 1381348, 1652056, 2466336, 2833705 and 154 more]; AKT3 [PMID 1372019, 1374684, 1381348, 1652056, 2466336, 2833705 and 149 more]; APC, ARHGEF4 [PMID 1652056, 7982920, 8052307, 9029085, 9307042, 9593664 and 24 more]; ARAP3 [PMID 1652056, 7982920, 8052307, 9029085, 9307042, 9593664 and 24 more]; ARF6 [PMID 1652056, 7982920, 8052307, 9029085, 9307042, 9593664 and 27 more]; ARFGAP1 [PMID 1708307, 8125934, 8316840, 8903320, 9115251, 9388229 and 14 more]; BRK1, CYFIP2, NCKAP1, WASF2 [PMID 1372019, 1374684, 1381348, 1652056, 2466336, 2833705 and 164 more]; BTK [PMID 1372019, 1374684, 1381348, 1652056, 2466336, 2833705 and 161 more]; CALM1, CALM2, CALM3 [PMID 1708307, 8125934, 8316840, 8903320, 9115251, 9398617 and 16 more]; CHN2 [PMID 1708307, 8125934, 8316840, 8903320, 9115251, 9398617 and 14 more]; CYTH1 [PMID 1652056, 7982920, 8052307, 9029085, 9072969, 9307042 and 25 more]; CYTH2 [PMID 1652056, 7982920, 8052307, 9029085, 9072969, 9307042 and 27 more]; CYTH3 [PMID 1652056, 7982920, 8052307, 9029085, 9072969, 9307042 and 28 more]; DOK1 [PMID 1652056, 7982920, 8052307, 9029085, 9307042, 9593664 and 25 more]; EPS8 [PMID 1652056, 7982920, 8052307, 9029085, 9307042, 9593664 and 29 more]; GAB1 [PMID 1372019, 1374684, 1381348, 1652056, 2466336, 2833705 and 152 more]; GSN [PMID 1652056, 7982920, 8052307, 8744948, 9029085, 9307042 and 24 more]; HRAS [PMID 1371879, 1377053, 1379346, 1549362, 1569084, 1652056 and 202 more]; ITK [PMID 1652056, 7518558, 7982920, 8052307, 8629002, 8630736 and 29 more]; KRAS [PMID 1371879, 1377053, 1569084, 1708307, 1721591, 1898771 and 117 more]; MTOR [PMID 1652056, 7982920, 8052307, 9029085, 9307042, 9593664 and 27 more]; NFATC2 [PMID 1708307, 8125934, 8316840, 8903320, 9115251, 9398617 and 14 more]; NRAS [PMID 1371879, 1377053, 1379346, 1569084, 1708307, 1721591 and 125 more]; PDPK1 [PMID 1372019, 1374684, 1381348, 1652056, 2466336, 2833705 and 151 more]; PIK3CA [PMID 1375946, 1381348, 1652056, 1718989, 7499247, 7513258 and 55 more]; PRKCA [PMID 1374290, 1376928, 1599430, 1705565, 1708307, 2011584 and 47 more].
VAV1 changes the state of PRKCB [PMID 1374290, 1376928, 1599430, 1705565, 1708307, 2011584 and 38 more]; PRKCD [PMID 1374290, 1376928, 1599430, 1705565, 1708307, 2011584 and 47 more]; PRKCE [PMID 1374290, 1376928, 1599430, 1705565, 1708307, 2011584 and 38 more]; PRKCG [PMID 1374290, 1376928, 1599430, 1705565, 1708307, 2011584 and 28 more]; PRKCH [PMID 1374290, 1376928, 1599430, 1705565, 1708307, 2011584 and 25 more]; PRKCQ [PMID 1374290, 1376928, 1599430, 1705565, 1708307, 2011584 and 40 more]; PRRT2 [PMID 1708307, 8125934, 8316840, 8903320, 9115251, 9398617 and 15 more]; RAC1 [PMID 1372019, 1374684, 1381348, 1652056, 2466336, 2833705 and 385 more]; RASGRP1 [PMID 1374290, 1376928, 1599430, 1705565, 1708307, 2011584 and 41 more]; RASGRP2 [PMID 1374290, 1376928, 1599430, 1705565, 1708307, 2011584 and 35 more]; RRAS [PMID 1708307, 8125934, 8316840, 8903320, 9115251, 9228027 and 22 more]; SGK1 [PMID 1652056, 7982920, 8052307, 9029085, 9307042, 9593664 and 25 more]; SOS1 [PMID 1372019, 1374684, 1381348, 1652056, 2466336, 2833705 and 158 more]; TRPC3 [PMID 1374290, 1376928, 1599430, 1705565, 1708307, 2011584 and 36 more]; VAV2 [PMID 1372019, 1374684, 1381348, 1652056, 2466336, 2833705 and 152 more].
VAV2 changes the state of RAC1 [PMID 7479768, 7627555, 7721814, 7753201, 7980444, 8276860 and 234 more].
YES1 changes the state of ARFGAP1 [PMID 1708307, 8125934, 8316840, 8903320, 9115251, 9388229 and 14 more]; CALM1, CALM2, CALM3 [PMID 1708307, 8125934, 8316840, 8903320, 9115251, 9398617 and 16 more]; CHN2 [PMID 1708307, 8125934, 8316840, 8903320, 9115251, 9398617 and 14 more]; DAPP1 [PMID 1374684, 1381348, 2466336, 2833705, 7543144, 7624799 and 120 more]; HRAS [PMID 1379346, 1708307, 7637786, 7684828, 7828890, 8125934 and 44 more]; KRAS [PMID 1708307, 8125934, 8316840, 8903320, 9115251, 9398617 and 18 more]; NFATC2 [PMID 1708307, 8125934, 8316840, 8903320, 9115251, 9398617 and 14 more]; NRAS [PMID 1379346, 1708307, 8125934, 8316840, 8903320, 9115251 and 24 more]; PRKCA [PMID 1334462, 1708307, 2196173, 8125934, 8316840, 8319594 and 26 more]; PRKCB [PMID 1334462, 1708307, 2196173, 8125934, 8316840, 8319594 and 20 more]; PRKCD [PMID 1334462, 1708307, 2196173, 7499357, 7935392, 8125934 and 35 more]; PRKCE [PMID 1334462, 1708307, 2196173, 7737351, 8125934, 8316840 and 25 more]; PRKCG [PMID 1708307, 8125934, 8316840, 8319594, 8903320, 9115251 and 16 more]; PRKCH [PMID 1708307, 8125934, 8316840, 8319594, 8903320, 9115251 and 14 more]; PRKCQ [PMID 1334462, 1708307, 2196173, 3919143, 8125934, 8316840 and 27 more]; PRRT2 [PMID 1708307, 8125934, 8316840, 8903320, 9115251, 9398617 and 15 more]; RAC1 [PMID 1374684, 1381348, 2466336, 2833705, 7543144, 7624799 and 180 more]; RASGRP1 [PMID 1334462, 1708307, 2196173, 8125934, 8316840, 8903320 and 21 more]; RASGRP2 [PMID 1334462, 1708307, 2196173, 8125934, 8316840, 8903320 and 21 more]; RRAS [PMID 1708307, 7997267, 8125934, 8316840, 8903320, 9032297 and 26 more]; TRPC3 [PMID 1334462, 1708307, 2196173, 8125934, 8316840, 8903320 and 19 more].
ZAP70 changes the state of ARFGAP1 [PMID 1708307, 8125934, 8316840, 8903320, 9115251, 9388229 and 14 more]; CALM1, CALM2, CALM3 [PMID 1708307, 1883394, 8125934, 8316840, 8903320, 9115251 and 31 more]; CHN2 [PMID 1708307, 8125934, 8316840, 8903320, 9115251, 9398617 and 14 more]; HRAS [PMID 1379346, 1708307, 7637786, 7684828, 7828890, 8125934 and 44 more]; KRAS [PMID 1708307, 8125934, 8316840, 8903320, 9115251, 9398617 and 16 more]; NFATC2 [PMID 1708307, 1883394, 8125934, 8316840, 8903320, 9115251 and 32 more]; NRAS [PMID 1379346, 1708307, 8125934, 8316840, 8903320, 9115251 and 24 more]; PRKCA [PMID 1708307, 1883394, 8125934, 8316840, 8319594, 8486706 and 37 more]; PRKCB [PMID 1708307, 1883394, 8125934, 8316840, 8319594, 8903320 and 33 more]; PRKCD [PMID 1708307, 1883394, 7935392, 8125934, 8316840, 8319594 and 37 more]; PRKCE [PMID 1708307, 7737351, 8125934, 8316840, 8319594, 8486706 and 20 more]; PRKCG [PMID 1708307, 1883394, 8125934, 8316840, 8319594, 8903320 and 31 more]; PRKCH [PMID 1708307, 8125934, 8316840, 8319594, 8903320, 9115251 and 14 more]; PRKCQ [PMID 1708307, 3919143, 8125934, 8316840, 8319594, 8903320 and 20 more]; PRRT2 [PMID 1708307, 1883394, 8125934, 8316840, 8903320, 9115251 and 30 more]; RASGRP1 [PMID 1708307, 8125934, 8316840, 8903320, 9115251, 9398617 and 15 more]; RASGRP2 [PMID 1708307, 1883394, 8125934, 8316840, 8903320, 9115251 and 30 more]; RRAS [PMID 1708307, 8125934, 8316840, 8903320, 9115251, 9228027 and 22 more]; TRPC3 [PMID 1708307, 8125934, 8316840, 8903320, 9115251, 9398617 and 14 more].
Each of BLK, FGR, FYN, HCK, PIK3CA, PIK3R1, YES1 controls phosphorylation of DAPP1 [PMID 10770799, 11102801, 14688341].
HSP90AA1 controls phosphorylation of SGK1 [PMID 10357815, 18024423].
Each of LCK, LYN controls phosphorylation of DAPP1 [PMID 10770799, 10880360, 11102801, 14688341, 15247305, 15494510 and 14 more].
PDPK1 controls phosphorylation of SGK1 [PMID 9764820, 10191262, 10357815, 11096081, 11500365, 11956329 and 9 more].
SGK1 controls phosphorylation of FOXO3 [PMID 10102273, 11154281, 26376801].
SRC controls phosphorylation of DAPP1 [PMID 10770799, 10880360, 11102801, 14688341, 15247305, 15494510 and 14 more]; SGK1 [PMID 10357815, 18024423].
Each of BLK, CBL, FGR, FYN, GRAP2, HCK, ITK, KIRREL1, LAT, LCK, LCP2, NPHS1, NPHS2, PDGFB, PDGFRB, SRC, VAV1, YES1, ZAP70 controls production of 1D-myo-inositol 1,4,5-trisphosphate [PMID 1708307, 8125934, 8316840, 8903320, 9115251, 9398617 and 13 more].
Each of BLNK, BTK, LYN, SYK controls production of 1D-myo-inositol 1,4,5-trisphosphate [PMID 1319997, 1708307, 2558572, 3144974, 8125934, 8316840 and 20 more].
Each of PLCB1, PLCB2, PLCB3 controls production of 1D-myo-inositol 1,4,5-trisphosphate [PMID 1319997, 1328213, 1708307, 2558572, 3144974, 7683662 and 35 more].
PLCG1 controls production of 1D-myo-inositol 1,4,5-trisphosphate [PMID 1319997, 1708307, 2558572, 3144974, 7486687, 8050374 and 34 more].
PLCG2 controls production of 1D-myo-inositol 1,4,5-trisphosphate [PMID 1319997, 1708307, 2558572, 3144974, 8125934, 8316840 and 28 more].
PTEN controls production of 1D-myo-inositol 1,4,5-trisphosphate [PMID 9593664].
Found in complexes with one another: BLK, BLNK, BTK, PLCG1, SYK.
Found in complexes with one another: BLNK, FGR, ITK, PLCG2, ZAP70.
Found in complexes with one another: BLNK, BTK, FYN, PLCG1, SYK [PMID 14647465].
Found in complexes with one another: BLNK, BTK, HCK, PLCG1, SYK.
Found in complexes with one another: BLNK, BTK, LCK, PLCG1, SYK [PMID 16938345].
Found in complexes with one another: BLNK, BTK, LYN, PLCG1, SYK.
Found in complexes with one another: BLNK, BTK, PLCG1, SRC, SYK.
Found in complexes with one another: BLNK, BTK, PLCG1, SYK, YES1.
Found in complexes with one another: BTK, FGR, LAT, PLCG2, ZAP70 [PMID 10469124, 12040176, 15343367].
Found in complexes with one another: BLK, ITK, LAT, PLCG1, SYK [PMID 9489702, 10469124, 12040176, 15343367, 15696170, 16938345 and 1 more].
Found in complexes with one another: FYN, ITK, LAT, PLCG2, SYK [PMID 10469124].
Found in complexes with one another: HCK, ITK, LAT, PLCG2, ZAP70.
Found in complexes with one another: ITK, LAT, LCK, PLCG2, ZAP70 [PMID 16938345].
Found in complexes with one another: ITK, LAT, LYN, PLCG2, ZAP70 [PMID 10469124].
Found in complexes with one another: ITK, LAT, PLCG2, SRC, ZAP70.
Found in complexes with one another: ITK, LAT, PLCG2, YES1, ZAP70.
Found in complexes with one another: FGR, PLCG1, ZAP70.
Found in complexes with one another: BLK, PLCG2, ZAP70.
Found in complexes with one another: FGR, SYK.
Found in complexes with one another: FYN, ZAP70.
Found in complexes with one another: HSP90AA1, PDPK1, SRC.
Found in complexes with one another: HRAS, PIK3CA, PIK3R1 [PMID 10372961, 10508235, 11114738, 13678960, 14681455, 15689573 and 7 more].
Found in complexes with one another: HRAS, PIK3CB, PIK3R1 [PMID 10372961, 10508235, 11114738, 13678960, 14681455, 15689573 and 7 more].
Found in complexes with one another: HRAS, PIK3CG, PIK3R6 [PMID 10358071, 14681455, 20379207, 24587488].
Found in complexes with one another: KRAS, PIK3CA, PIK3R1 [PMID 15689573].
Found in complexes with one another: KRAS, PIK3CB [PMID 15689573].
Found in complexes with one another: KRAS, PIK3CG, PIK3R6.
Found in complexes with one another: NRAS, PIK3CA, PIK3R1 [PMID 15689573].
Found in complexes with one another: NRAS, PIK3CB [PMID 15689573].
Found in complexes with one another: NRAS, PIK3CG, PIK3R6.
Found in complexes with one another: ARAP3, RAP1A.


Pathway: Class I PI3K signaling events